D-alanine biosynthesis in Lawsonia intracellularis (strain PHE/MN1-00)

Class: Amino-acid biosynthesis

Sub-pathway: D-alanine from L-alanine
Step 1 of 1: Alanine racemase, gene alr (LI0034), UniProt Q1MSD5, EC 5.1.1.1
  L-alanine = D-alanine [RHEA:20249]
  Cofactors: pyridoxal 5'-phosphate
  Function: Catalyzes the interconversion of L-alanine and D-alanine. May also act on other amino acids.
  Evidence for the pathway: by sequence model
